# 2,6-dimethyl-5-methylene-3-oxo-heptanoyl-CoA C-acetyltransferase
KEGG reaction R06414

[Equation]
2,6-Dimethyl-5-methylene-3-oxo-heptanoyl-CoA + CoA <=> 3-Isopropylbut-3-enoyl-CoA + Propanoyl-CoA

[Compounds]
  CoA (C00010, C21H36N7O16P3S)
  Propanoyl-CoA (C00100, C24H40N7O17P3S)
  2,6-Dimethyl-5-methylene-3-oxo-heptanoyl-CoA (C11948, C31H50N7O18P3S)
  3-Isopropylbut-3-enoyl-CoA (C11949, C28H46N7O17P3S)

[Substrate-product pairs]
  CoA / 3-Isopropylbut-3-enoyl-CoA (RC00004)
  Propanoyl-CoA / 2,6-Dimethyl-5-methylene-3-oxo-heptanoyl-CoA (RC00405)
  2,6-Dimethyl-5-methylene-3-oxo-heptanoyl-CoA / 3-Isopropylbut-3-enoyl-CoA (RC02725)

[Pathways]
  Pinene, camphor and geraniol degradation (map00907)

[Enzymes]
  (EC 2.3.1.-)
